Signal transduction pathway that leads to the creation of an inflammatory cell state in triple-negative breast cancer
The roles of mutant p53 in reprogramming and inflammation in breast cancers. Shivaani Kummar, et al. Cell Death Differ. 2025 Jul 23;32(11). PMC12572242, F2

(LEFT) Wild-type p53 induces the transcription of mir-34a, a small non-coding RNA that negatively regulates the transcription of the WNT genes. The oncogene WNT is produced when both alleles of TP53 are mutant and cell division and tissue destruction result in the induction of cytokines such as IL-1b. This leads to the accumulation of γδ and Th-17 T-cells, which secrete IL-17 and IL-1b. This tumor microenvironment influences pre-adipocytes to undergo reprogramming into CAAs and increases the number of MDSCs. Collectively, this induces an inflammatory state. Cancerous cells that have TP53 mutations can be reprogramed by demethylation CpG dinucleotides permitting the expression of Alu and LINE-1 RNA sequences, activating the gas-sting pathway resulting in interferon production. (Right side of figure). CAA cancer-associated adipocyte, IL interleukin, MDSC myeloid-derived suppressor cell

Automatic matches of the figure's words to Homo sapiens gene names (unchecked): WNT6, WNT7A, WNT1, IL1B
